Organism: Homo sapiens
Source: PhosphoSitePlus regulatory sites

Modified sites with a known effect (2):
- S472 phosphorylation: THRRMVVsMPNLQDI | function: molecular association, regulation | protein binding: 14-3-3 beta (induced) | note: enhances its GEF activity toward Rab12 | PMID 25925668
- S490 phosphorylation: ELAPRNSsLRLTDTA | function: molecular association, regulation | protein binding: 14-3-3 beta (induced) | note: enhances its GEF activity toward Rab12 | PMID 25925668

Protein: DENND3 (DENN domain containing 3)
Protein type: GEF; GEF, Rab
UniProt: A2RUS2
